Reaction: Phosphatidylinositol (MNXM1106972) + H2O (WATER) = 1D-myo-inositol 1-phosphate (MNXM1364687) + 2 H(+) (MNXM1) + 1,2-Diacyl-sn-glycerol (MNXM738563)
Mass and charge balanced.

The same reaction in each source database:
- SABIO-RK: H2O + Phosphatidylinositol = Diacylglycerol + 1D-myo-Inositol 1-phosphate

Names: phosphoinositide phospholipase C
EC numbers: 3.1.4.11 (phosphoinositide phospholipase C)
Source identifiers: SABIO-RK 12284
MetaNetX MNXR131194
